Drug: Levalbuterol sulfate (USAN)
KEGG drug D04701

Properties
* Formula: C13H21NO3. H2SO4
* Exact mass: 337.1195
* Mol weight: 337.39

Efficacy
* Antiasthmatic, Bronchodilator, beta2-Adrenergic receptor agonist

Targets
* ADRB2

Pathways of the targets
* Calcium signaling pathway (hsa04020)
* cAMP signaling pathway (hsa04024)
* Neuroactive ligand-receptor interaction (hsa04080)

Interactions
* Drug interaction

Class
* Cardiovascular agent
* DG01456  Adrenergic receptor agonist
* DG01455  beta-Adrenergic receptor agonist
* DG01452  beta2-Adrenergic receptor agonist

Classification
* Drug groups > Cardiovascular agent > DG01456  Adrenergic receptor agonist > DG01455  beta-Adrenergic receptor agonist > DG01452  beta2-Adrenergic receptor agonist > DG01235  Levalbuterol
* Target-based classification of drugs > G Protein-coupled receptors > Rhodopsin family > Adrenaline > ADRB2

Comment
* Phenethylamine derivative
* Chemical structure group: DG01235
* Product (DG01235): D02281<US> D04703<US>

Cross-references
* CAS: 148563-16-0
* PubChem: 47206532
* LigandBox: D04701
